Pathway: pyridoxal 5'-phosphate biosynthesis
Organism: Stellaria longipes (Longstalk starwort) (Alsine longipes)

Class: Cofactor biosynthesis

Member: Probable pyridoxal 5'-phosphate synthase subunit PDX1, UniProt Q41348, EC 4.3.3.6
  aldehydo-D-ribose 5-phosphate + D-glyceraldehyde 3-phosphate + L-glutamine = pyridoxal 5'-phosphate + L-glutamate + phosphate + 3 H2O + H(+) [RHEA:31507]
